Tetrahydrofolate interconversion in Streptococcus suis (strain 05ZYH33)

Class: One-carbon metabolism

Member: Formate--tetrahydrofolate ligase, gene fhs (SSU05_0690), UniProt A4VU67, EC 6.3.4.3
  (6S)-5,6,7,8-tetrahydrofolate + formate + ATP = (6R)-10-formyltetrahydrofolate + ADP + phosphate [RHEA:20221]
  Evidence for the pathway: by sequence model
Member: Bifunctional protein FolD, gene folD (SSU05_0497), UniProt A4VTM4, EC 1.5.1.5, 3.5.4.9
  (6R)-5,10-methylene-5,6,7,8-tetrahydrofolate + NADP(+) = (6R)-5,10-methenyltetrahydrofolate + NADPH [RHEA:22812]
  (6R)-5,10-methenyltetrahydrofolate + H2O = (6R)-10-formyltetrahydrofolate + H(+) [RHEA:23700]
  Function: Catalyzes the oxidation of 5,10-methylenetetrahydrofolate to 5,10-methenyltetrahydrofolate and then the hydrolysis of 5,10-methenyltetrahydrofolate to 10-formyltetrahydrofolate.
  Evidence for the pathway: by sequence model
Member: Serine hydroxymethyltransferase, gene glyA (SSU05_0852), UniProt A4VUM9, EC 2.1.2.1
  (6R)-5,10-methylene-5,6,7,8-tetrahydrofolate + glycine + H2O = (6S)-5,6,7,8-tetrahydrofolate + L-serine [RHEA:15481]
  Cofactors: pyridoxal 5'-phosphate
  Location: Cytoplasm
  Evidence for the pathway: by sequence model
